Curated chemical-gene interactions, Comparative Toxicogenomics Database
Organism: Rattus norvegicus

Interactions in context:
- the compound inhibits the reaction [Cyclophosphamide results in increased expression of P2RX3 protein] (PMID 23666265)
- the compound inhibits the reaction [Cyclophosphamide results in increased expression of TACR1 protein] (PMID 23666265)

Compound: GR 82334 (MeSH C079014)
